Variant: TRIO mutation
KEGG variant 7204v1, Homo sapiens
Type: Loss of function
Gene: TRIO  trio Rho guanine nucleotide exchange factor

## Variations
- mutations; OmimVar: 601893

## Networks
- Cytoskeleton in neurons (nt06541)
- IgSF CAM signaling (nt06546)

## Diseases
- Autosomal dominant intellectual developmental disorder (H00773)

## References
- Barbosa S et al. Opposite Modulation of RAC1 by Mutations in TRIO Is Associated with Distinct, Domain-Specific Neurodevelopmental Disorders. Am J Hum Genet 106:338-355 (2020) doi:10.1016/j.ajhg.2020.01.018
- Ba W et al. TRIO loss of function is associated with mild intellectual disability and affects dendritic branching and synapse function. Hum Mol Genet 25:892-902 (2016) doi:10.1093/hmg/ddv618
